# BRCA1-ESR1 complex

Organism: Homo sapiens
Source: CORUM
Cell line: MCF-7 cells
Purification: coimmunoprecipitation; gst pull down
Reference: PMID 11244506

BRCA1 and ESR1 associate within the same protein complex, independent of estrogen.

Subunits (2):
- BRCA1 (BRCA1 DNA repair associated): Breast cancer type 1 susceptibility protein
- ESR1 (estrogen receptor 1): Estrogen receptor

Functions: nucleus; regulation of DNA-templated transcription; response to estradiol; cellular response to hormone stimulus
Drugs: Using luciferase reporter gene experiments in different breast cancer cell lines such as T47D and MCF-7 and prostate cancer cell lines (LNCaP and TsuPr-1), it was shown that estradiol (E2) increases the activity of the BRCA1-ESR1 complex (PMID: 10334989). However, BRCA1 acts as inhibitor of the ESR1 transactivation activity.
